Possible Homo sapiens genes, matched automatically to the figure's text: PPARA, MDM2, DHCR24, NDUFA13, CCND1, CTNNB1, MT-CO2

Caption: Carcinogenesis is orchestrated by a combination of HCV as well as ROS-mediated processes. Increased ROS levels directly cause increased genetic mutations. However, if ROS levels as well as other stress signals are not high enough to induce apoptosis, pro-survival and repair programs, including the Nrf2/ARE pathway are activated, which in turn overcome cell cycle arrest, induce mitophagy and reprogram metabolism. See text for more details.
Paper: Oxidative stress, a trigger of hepatitis C and B virus-induced liver carcinogenesis. Alexander V. Ivanov, et al. Oncotarget. 2017 Jan 17;8(3):3895-3932. PMC5354803, Figure 3
Pathway figure: Oxidative stress, a trigger of hepatitis C and B virus-induced liver carcinogenesis
